a thymidine dimer in DNA (cpd42708) in ModelSEED biochemistry

Formed in:
- cyclobutadithymidine in DNA <=> a thymidine dimer in DNA (rxn48637)
- (5R)-5,6-dihydro-5-(thymidin-7-yl)thymidine (in DNA) <=> a thymidine dimer in DNA (rxn54032)
- a thymidine(6-4)thymidine in DNA <=> a thymidine dimer in DNA (rxn55218)